Subunit: ITGB3
Organism: Homo sapiens

Complexes listed under this subunit:
ITGB3, SHC1 [PDB; PDB:2l1c]
ITGB3, ITGA2B, FLNA [PDB; PDB:2mtp]
ITGB3 x2 [PDB; PDB:6bxb, PDB:6ckb, PDB:6bxf]
FGF1-FGFR1-ITGB3 complex: ITGB3, FGF1, FGFR1 [CORUM; PMID 20422052]
ITGA2B-ITGB3-CD9 complex: ITGB3, ITGA2B, CD9 [CORUM, Compleat; PMID 10429193]
ITGA2b-ITGB3-TLN1 complex: ITGB3, ITGA2B, TLN1 [CORUM, Compleat; PMID 8663236]
ITGA2B-ITGB3-CIB1 complex: ITGB3, ITGA2B, CIB1 [CORUM, Compleat; PMID 9030514]
ITGA2B-ITGB3-F11R complex: ITGB3, ITGA2B, F11R [CORUM, Compleat; PMID 11171323]
ITGA5-ITGB3-COL6A3 complex: ITGB3, ITGA5, COL6A3 [CORUM, Compleat; PMID 8387021]
ITGA2B-ITGB3-ICAM4 complex: ITGB3, ITGA2B, ICAM4 [CORUM, Compleat; PMID 12477717]
alphav-beta3 integrin-vitronectin complex: VTN, ITGB3, ITGA5 [Compleat; PMID 19267251]
ITGA2B-ITGB3-FN1-TGM2 complex: FN1, ITGB3, ITGA2B, TGM2 [CORUM, Compleat; PMID 10684262]
ITGA2b-ITGB3-CD47-FAK complex: ITGB3, ITGA2B, PTK2, CD47 [CORUM, Compleat; PMID 9169439]
ITGA2b-ITGB3-CD9-GP1b-CD47 complex: ITGB3, GP1BA, ITGA2B, CD9, CD47 [CORUM; PMID 10429193]
Integrin alpha3-beta3 complex: ITGB3, ITGA3 [ComplexPortal; PMID 19693543, 14755292, 12297042]
ITGA2b-ITGB3-CD9-GP1b-CD47 complex: ITGB3, GP1BA, ITGA2B, GP1BB, CD9, CD47 [Compleat; PMID 10429193]
AIIB/b3 integrin: ITGB3 x3, ITGA2B x3 [CORUM, CellChatDB, CellPhoneDB, Cellinker, Compleat, ComplexPortal, ICELLNET, PDB, SIGNOR; PMID 12297042, 19693543, 33731188, 8132607, 14755292, 9396761, 11875495, 22461623, 26867579; PDB:7ubr, PDB:7udh, PDB:8gce, PDB:3t3m, PDB:3ze2, PDB:7tpd, PDB:7tmz, PDB:1m8o]